Data on one enzyme class from the literature (BRENDA) (part 4 of 6)
Reaction: isopentenyl diphosphate = dimethylallyl diphosphate

Expression:
- up-regulated (enzyme expression is increased about 4fold at 4°C, about 2.5fold at 0.1 mM NaCl, about 6fold at 0.15 mM mannitol, and about 7.5fold at 0.03 mM methyl jasmonate); Jatropha curcas [Wei 2014]
- up-regulated (enzyme expression is induced 6 and 24 h after treatment with 30 mM Ag+); Salvia miltiorrhiza [Zhang 2015]

Localisation:
- chloroplast; Jatropha curcas [Wei 2014]
- chromoplast; Solanum lycopersicum [Jones 1985]
- chromoplast (stroma); Capsicum annuum, Narcissus pseudonarcissus [Dogbo 1987, Lutzow 1988]
- cytoplasm; Solanum lycopersicum [Sun 2010]
- cytosol; Arabidopsis thaliana, Artemisia annua [Phillips 2008, Ma 2017]
- mitochondrion; Ricinus communis, Sus scrofa, Manduca sexta, Choristoneura fumiferana, Catharanthus roseus [Green 1975, Sen 2012, Guirimand 2012]
- mitochondrion (enhanced green fluorescent protein fusions are found mainly in the mitochondrion); Arabidopsis thaliana [Phillips 2008]
- peroxisome; Ricinus communis, Homo sapiens, Catharanthus roseus [Green 1975, Clizbe 2007, Guirimand 2012]
- plastid; Solanum lycopersicum, Catharanthus roseus [Spurgeon 1984, Guirimand 2012, Pankratov 2016]
- plastid (enhanced green fluorescent protein fusions are found mainly in the plastid); Arabidopsis thaliana [Phillips 2008]
- proplastid; Ricinus communis [Green 1975]

Source tissue:
- expression may be induced by Verticillium dahliae kleb, by methyl jasmonate and salicylic acid; Gossypium barbadense [Wang 2009]
- no activity in heart muscle; Rattus norvegicus [Koyama 1973]
- no expression in mature leaf and fruit; Camptotheca acuminata [Pan 2008]
- no expression in veins; Ipomoea batatas [Liao 2008]
- brain; Rattus norvegicus [Koyama 1973]
- bud; Catharanthus roseus [Guirimand 2012]
- cell suspension culture; Cinchona robusta [Ramos-Valdivia 1997]
- corpus allatum; Aedes aegypti [Diaz 2012]
- corpus allatum (highly abundant in the corpora allata); Manduca sexta [Sen 2012]
- corpus cardiacum; Aedes aegypti [Diaz 2012]
- endosperm (developing); Ricinus communis [Green 1975]
- fibroblast (in normal fibroblasts and Zellweger fibroblasts, in which the synthesis of cholesterol is impaired); Homo sapiens [Wanders 1996]
- flower; Solanum lycopersicum, Artemisia annua [Sun 2010, Ma 2017]
- flower (high expression); Catharanthus roseus [Guirimand 2012]
- flower (highest expression); Jatropha curcas, Lycium chinense [Wei 2014, Li 2016]
- fruit; Cucurbita sp., Solanum lycopersicum, Capsicum annuum, Lycium chinense [Holloway 1972, Spurgeon 1984, Jones 1985, Dogbo 1987, Sun 2010, Li 2016, Pankratov 2016]
- hypha; Claviceps purpurea [Satterwhite 1985]
- internode; Catharanthus roseus [Guirimand 2012]
- juice vesicle; Citrus sp. [Holloway 1972]
- kidney; Rattus norvegicus [Koyama 1973]
- leaf; Salvia officinalis, Jatropha curcas, Artemisia annua [Lanznaster 1991, Wei 2014, Ma 2017]
- leaf (cDNA clone of the tomato IPI gene is amplified using cDNA from young leaves as template); Solanum lycopersicum [Sun 2010]
- leaf (expression in stem is much higher than in root and tender leaf, no expression in mature leaf); Camptotheca acuminata [Pan 2008]
- leaf (expression is highest in stems, followed by leaf, and is lowest in root); Gossypium barbadense [Wang 2009]
- leaf (highest expression); Salvia miltiorrhiza [Zhang 2015]
- leaf (highest expression in young leaf); Catharanthus roseus [Guirimand 2012]
- leaf (in mature and tender leaf, expression is higher than in tubers); Ipomoea batatas [Liao 2008]
- leaf (lowest expression); Lycium chinense [Li 2016]
- liver; Rattus norvegicus, Sus scrofa, Gallus gallus [Koyama 1973, Holloway 1972, Banthorpe 1977, Sagami 1983, Satterwhite 1985, Bruenger 1986, Sen 2012]
- midgut; Choristoneura fumiferana [Sen 2012]
- mycelium; Claviceps sp. [Muehlbacher 1985]
- root; Lycium chinense, Salvia miltiorrhiza, Artemisia annua [Li 2016, Zhang 2015, Ma 2017]
- root (expression in stem is much higher than in root and tender leaf); Camptotheca acuminata [Pan 2008]
- root (expression is highest in stems, followed by leaf, and is lowest in root); Gossypium barbadense [Wang 2009]
- root (high expression); Catharanthus roseus [Guirimand 2012]
- root (highest expression level); Solanum lycopersicum [Sun 2010]
- seed; Jatropha curcas [Wei 2014]
- skeletal muscle (isoform IDI2 is only expressed in skeletal muscle); Homo sapiens [Clizbe 2007]
- stem; Solanum lycopersicum, Lycium chinense, Salvia miltiorrhiza, Artemisia annua [Sun 2010, Li 2016, Zhang 2015, Ma 2017]
- stem (expression is highest in stems, followed by leaf, and is lowest in root); Gossypium barbadense [Wang 2009]
- stem (expression is much higher than in root and tender leaf); Camptotheca acuminata [Pan 2008]
- trichome (highest expression); Artemisia annua [Ma 2017]
- tuber (in mature and tender leaf, expression is higher than in tubers); Ipomoea batatas [Liao 2008]

Variants:
- functional expression in engineered Escherichia coli restores the carotenoid pathway; Camptotheca acuminata [Pan 2008]
- gene IPI can accelerate the accumulation of beta-carotene in Escherichia coli transformants; Gossypium barbadense [Wang 2009]
- isoform IDI2 can complete isomerase function in an idi1-deficient yeast strain; Homo sapiens [Clizbe 2007]
- mutants lacking isoform idi1 activity have no major morphological or chemical differences from the wild-type. Mutants lacking both isoforms idi1 and idi2 are non-viable; Arabidopsis thaliana [Phillips 2008]
- mutants lacking isoform idi2 activity have no major morphological or chemical differences from the wild-type except for flowers with fused sepals and underdeveloped petals. Mutants lacking both isoforms idi1 and idi2 are non-viable; Arabidopsis thaliana [Phillips 2008]
- mutants lacking isoform ipi1 activity are phenotypically normal. Mutants lacking the activities of both isoforms ipi1 and ipi2 exhibit dwarfism and male sterility under long-day conditions, and decreased pigmentation under continuous light. The sterol and ubiquinone levels of the double mutant are less than 50% of wild-type level. The male-sterile phenotype is complemented by squalene; Arabidopsis thaliana [Okada 2008]
- mutants lacking isoform ipi2 activity are phenotypically normal. Mutants lacking the activities of both isoforms ipi1 and ipi2 exhibit dwarfism and male sterility under long-day conditions, and decreased pigmentation under continuous light. The sterol and ubiquinone levels of the double mutant are less than 50% of wild-type level. The male-sterile phenotype is complemented by squalene; Arabidopsis thaliana [Okada 2008]
- recombinant expression in Escherichia coli. Gene IBI can take the role of Arabidopsis thaliana IDI to produce the orange beta-carotene; Ipomoea batatas [Liao 2008]
- C113S (inactive); Choristoneura fumiferana [Sen 2012]
- C113S/114S (inactive); Choristoneura fumiferana [Sen 2012]
- C114S (inactive); Choristoneura fumiferana [Sen 2012]
- C67A (inactive mutant enzyme); Escherichia coli [Durbecq 2001]
- D216A (mutation of highly conserved residue); Saccharolobus shibatae [Unno 2009]
- E116Q (inactive mutant enzyme); Escherichia coli [Wouters 2003a]
- E116Q (the ratio of maximal velocity to turnover number is 0.09%% of that of the wild-type enzyme); Escherichia coli [Durbecq 2001]
- E13R/R235E (the mutant and the wild-type enzyme show similar Vmax values, while the Km of E13R/R235E is smaller than that of the wild type. The mutant is in the tetrameric state even at a concentration where the wild-type enzyme dominantly forms an octamer); Saccharolobus shibatae [Nakatani 2012]
- E161A (mutation of highly conserved residue); Saccharolobus shibatae [Unno 2009]
- E169/171Q (inactive); Choristoneura fumiferana [Sen 2012]
- E169Q (inactive); Choristoneura fumiferana [Sen 2012]
- E171Q (inactive); Choristoneura fumiferana [Sen 2012]
- E194A (mutation of highly conserved residue); Saccharolobus shibatae [Unno 2009]
- E229A (mutation of highly conserved residue); Saccharolobus shibatae [Unno 2009]
- E87Q (inactive mutant enzyme); Escherichia coli [Wouters 2003a]
- E87Q (the ratio of maximal velocity to turnover number is 0.07% of that of the wild-type enzyme); Escherichia coli [Durbecq 2001]
- H11A (mutation of highly conserved residue); Saccharolobus shibatae [Unno 2009]
- H155A (mutation of highly conserved residue); Saccharolobus shibatae [Unno 2009]
- K193A (mutation of highly conserved residue); Saccharolobus shibatae [Unno 2009]
- K55A (the ratio of maximal velocity to turnover number is 66% of that of the wild-type enzyme); Escherichia coli [Durbecq 2001]
- K55R (the ratio of maximal velocity to turnover number is 28% of that of the wild-type enzyme); Escherichia coli [Durbecq 2001]
- K8A (mutation of highly conserved residue); Saccharolobus shibatae [Unno 2009]
- L141H (the mutation enhances the enzyme activity 1.1fold); Saccharomyces cerevisiae [Chen 2018]
- L141H/W256C (the mutations enhance the enzyme activity 1.65fold); Saccharomyces cerevisiae [Chen 2018]
- L141H/Y195F (the mutations enhance the enzyme activity 2.03fold); Saccharomyces cerevisiae [Chen 2018]
- L141H/Y195F/W256C (the mutation enhances the enzyme activity 3.13fold); Saccharomyces cerevisiae [Chen 2018]
- N125A (mutation of highly conserved residue); Saccharolobus shibatae [Unno 2009]
- N157A (mutation of highly conserved residue); Saccharolobus shibatae [Unno 2009]
- N37A (the mutant is a monomeric but active enzyme with by 20°C lowered melting temperature and reduced binding affinities of FMN (40fold) and a minimal effect on the kcat value compared to the wild type enzyme); Streptococcus pneumoniae [Neti 2016]
- Q154N (active site mutant); Staphylococcus aureus [Thibodeaux 2010]
- Q160A (mutation of highly conserved residue); Saccharolobus shibatae [Unno 2009]
- Q160E (10-fold decrease in kcat/Km); Saccharolobus shibatae [Nagai 2011]
- Q160E (the mutant shows a 10fold decrease in kcat/Km); Saccharolobus shibatae [Nagai 2011]
- Q160H (23-fold decrease in kcat/Km); Saccharolobus shibatae [Nagai 2011]
- Q160H (the mutant shows a 23fold decrease in kcat/Km); Saccharolobus shibatae [Nagai 2011]
- Q160K (130-fold decrease in kcat/Km); Saccharolobus shibatae [Nagai 2011]
- Q160K (the mutant shows a 130fold decrease in kcat/Km); Saccharolobus shibatae [Nagai 2011]
- Q160L (28-fold decrease in kcat/Km); Saccharolobus shibatae [Nagai 2011]
- Q160L (the mutant shows a 28fold decrease in kcat/Km); Saccharolobus shibatae [Nagai 2011]
- Q160N (150-fold decrease in kcat, kcat/Km decreases 66-fold); Saccharolobus shibatae [Nagai 2011]
- Q160N (the mutant shows a 150fold decrease in kcat, although kcat/Km only decreases 66fold); Saccharolobus shibatae [Nagai 2011]
- R232A (mutation of highly conserved residue); Saccharolobus shibatae [Unno 2009]
- R51K (the ratio of maximal velocity to turnover number is 4.2% of that of the wild-type enzyme); Escherichia coli [Durbecq 2001]
- R7A (mutation of highly conserved residue); Saccharolobus shibatae [Unno 2009]
- R83K (the ratio of maximal velocity to turnover number is 104% of that of the wild-type enzyme); Escherichia coli [Durbecq 2001]
- S96A (mutation of highly conserved residue); Saccharolobus shibatae [Unno 2009]
- T68A (mutation of highly conserved residue); Saccharolobus shibatae [Unno 2009]
- W161F (the ratio of maximal velocity to turnover number is 0.8% of that of the wild-type enzyme); Escherichia coli [Durbecq 2001]
- W216F (10% activity compared to the wild type enzyme); Choristoneura fumiferana [Sen 2012]
- W256C (the mutation enhances the enzyme activity 0.47fold); Saccharomyces cerevisiae [Chen 2018]
- Y104A (0.1% of wild-type activity. Crystallization data. The M2+ metal-binding site is absent in the structure, but Mg2+ is still present and bound to C67, E87, and four water molecules); Escherichia coli [de Ruyck 2006]
- Y104F (0.1% of wild-type activity. Crystallization data. General fold of enzyme is similar to wild-type); Escherichia coli [de Ruyck 2006]
- Y105F (115% activity compared to the wild type enzyme); Choristoneura fumiferana [Sen 2012]
- Y195F (the mutation enhances the enzyme activity 0.71fold); Saccharomyces cerevisiae [Chen 2018]
- Y195F/W256C (the mutations enhance the enzyme activity 1.14fold); Saccharomyces cerevisiae [Chen 2018]

Subunits:
- x * 21760, selenomethionyl form of the enzyme, mass spectrometry; Escherichia coli [Oudjama 2001]
- x * 24500, SDS-PAGE; Escherichia coli [Berthelot 2012]
- x * 26300, SDS-PAGE; Homo sapiens [Berthelot 2012]
- x * 26864, calculation from nucleotide sequence; Schizosaccharomyces pombe [Hahn 1995]
- x * 28500, calculated from amino acid sequence; Aedes aegypti [Diaz 2012]
- x * 29000, isomerase I, SDS-PAGE; Cinchona robusta [Ramos-Valdivia 1997]
- x * 29200, calculated from amino acid sequence; Manduca sexta, Choristoneura fumiferana [Sen 2012]
- x * 33350, calculation from nucleotide sequence; Saccharomyces cerevisiae [Anderson 1989]
- x * 33680, calculated from amino acid sequence; Lycium chinense [Li 2016]
- x * 33800, calculated; Ipomoea batatas [Liao 2008]
- x * 34000, isomerase II, SDS-PAGE; Cinchona robusta [Ramos-Valdivia 1997]
- x * 34100, calculated from amino acid sequence; Salvia miltiorrhiza [Zhang 2015]
- x * 34390, calculated; Gossypium barbadense [Wang 2009]
- x * 35000, SDS-PAGE; Populus trichocarpa, Catharanthus roseus, Lycium chinense [Zhou 2013, Guirimand 2012, Li 2016]
- x * 39000-40000, SDS-PAGE; Saccharomyces cerevisiae [Anderson 1989]
- x * 39897, mass spectrometry; Methanocaldococcus jannaschii [Hoshino 2006]
- x * 40000, SDS-PAGE; Methanocaldococcus jannaschii [Hoshino 2011]
- homotetramer; Streptococcus pneumoniae [Neti 2016]
- homotetramer (4 * 39868, calculated from amino acid sequence); Streptococcus pneumoniae [de Ruyck 2014]
- homotetramer (4 * 39874, purified His-tagged enzyme, electrospray ionization mass spectrometry); Streptococcus pneumoniae [de Ruyck 2014]
- monomer (1 * 33500, SDS-PAGE); Capsicum annuum [Dogbo 1987]
- monomer (1 * 35000, SDS-PAGE); Claviceps sp. [Bruenger 1986]
- octamer (8 * 41492, calculated); Thermococcus kodakarensis [Siddiqui 2005]
- octamer (8 * 45000); Bacillus subtilis [Steinbacher 2003]
- octamer (substrate binding causes the dissociation of an octamer into tetramers. The mutant enzyme E13R/R235E is in the tetrameric state even at a concentration where the wild-type enzyme dominantly forms an octamer); Saccharolobus shibatae [Nakatani 2012]
- tetramer; Saccharolobus shibatae [Yamashita 2004]
- tetramer (4 * 43000, SDS-PAGE); Pyrococcus furiosus [Dutoit 2008]
- tetramer (4 * 48000, SDS-PAGE); Methanothermobacter thermautotrophicus [Barkley 2004a]

Molecular weight:
- 173600 Da (gel filtration); Streptococcus pneumoniae [de Ruyck 2014]
- 197000 Da (gel filtration); Pyrococcus furiosus [Dutoit 2008]
- 21760 Da (x * 21760, selenomethionyl form of the enzyme, mass spectrometry); Escherichia coli [Oudjama 2001]
- 24500 Da (x * 24500, SDS-PAGE); Escherichia coli [Berthelot 2012]
- 26300 Da (x * 26300, SDS-PAGE); Homo sapiens [Berthelot 2012]
- 26864 Da (x * 26864, calculation from nucleotide sequence); Schizosaccharomyces pombe [Hahn 1995]
- 27180 Da (theoretical); Solanum lycopersicum [Sun 2010]
- 28500 Da (x * 28500, calculated from amino acid sequence); Aedes aegypti [Diaz 2012]
- 29000 Da (x * 29000, isomerase I, SDS-PAGE); Cinchona robusta [Ramos-Valdivia 1997]
- 29200 Da (x * 29200, calculated from amino acid sequence); Manduca sexta, Choristoneura fumiferana [Sen 2012]
- 30000 Da (determined by SDS-PAGE); Solanum lycopersicum [Sun 2010]
- 33350 Da (x * 33350, calculation from nucleotide sequence); Saccharomyces cerevisiae [Anderson 1989]
- 33500 Da (gel filtration); Capsicum annuum [Dogbo 1987]
- 33800 Da (x * 33800, calculated); Ipomoea batatas [Liao 2008]
- 34000 Da (gel filtration); Solanum lycopersicum [Spurgeon 1984, Jones 1985]
- 34000 Da (x * 34000, isomerase II, SDS-PAGE); Cinchona robusta [Ramos-Valdivia 1997]
- 34390 Da (x * 34390, calculated); Gossypium barbadense [Wang 2009]
- 345000 Da (gel filtration chromatography); Thermococcus kodakarensis [Siddiqui 2005]
- 35000 Da (gel filtration); Bombyx mori, Claviceps sp. [Koyama 1985, Bruenger 1986]
- 35000 Da (x * 35000, SDS-PAGE); Populus trichocarpa, Catharanthus roseus [Zhou 2013, Guirimand 2012]
- 38460 Da (calculated); Bacillus subtilis [Laupitz 2004]
- 38460 Da (mass spectrometry); Bacillus subtilis [Laupitz 2004]
- 39000 Da (SDS-PAGE); Bacillus subtilis [Laupitz 2004]
- 39897 Da (x * 39897, mass spectrometry); Methanocaldococcus jannaschii [Hoshino 2006]
- 40000 Da (x * 40000, SDS-PAGE); Methanocaldococcus jannaschii [Hoshino 2011]
- 41492 Da (8 * 41492, calculated); Thermococcus kodakarensis [Siddiqui 2005]
- 43000 Da (4 * 43000, SDS-PAGE); Pyrococcus furiosus [Dutoit 2008]
- 45000 Da (8 * 45000); Bacillus subtilis [Steinbacher 2003]
- 48000 Da (4 * 48000, SDS-PAGE); Methanothermobacter thermautotrophicus [Barkley 2004a]
- 50000 Da (SDS-PAGE); Synechocystis sp. [Barkley 2004b]
- 82500 Da (gel filtration); Sus scrofa [Banthorpe 1977]

pH optimum:
- 5.5-9.3; Saccharomyces cerevisiae [Agranoff 1960]
- 6 (assay at); Saccharolobus shibatae [Nakatani 2012, Nagai 2011]
- 6-8; Narcissus pseudonarcissus [Lutzow 1988]
- 6-8.5 (in presence of Mg2+. A sharper maximum is observed in presence of Mn2+); Claviceps sp. [Bruenger 1986]
- 6.3; Sus scrofa [Banthorpe 1977]
- 6.5; Methanothermobacter thermautotrophicus [Barkley 2004a]
- 6.5-7; Bacillus subtilis [Takagi 2004]
- 6.6; Gallus gallus [Sagami 1983]
- 7; Synechocystis sp., Homo sapiens [Barkley 2004b, Berthelot 2012]
- 7 (in presence of Mg2+); Homo sapiens [Hahn 1996]
- 7-7.2; Methanocaldococcus jannaschii [Hoshino 2006]
- 7-7.8 (isomerase I); Bombyx mori [Koyama 1985]
- 7-8 (isomerase II); Bombyx mori [Koyama 1985]
- 7.4; Escherichia coli [Berthelot 2012]

Enzyme: EC 5.3.3.2: isopentenyl-diphosphate DELTA-isomerase.

References:
[Agranoff 1960] Agranoff, B.W.; Eggerer, H.; Henning, U.; Lynen, F. Biosynthesis of terpenes. VII. Isopentenyl pyrophosphate isomerase (1960), J. Biol. Chem., 235, 326-332.
[Koyama 1973] Koyama, T.; Ogura, K.; Seto, S. Studies on isopentenyl pyrophosphate isomerase with artificial substrates (1973), J. Biol. Chem., 248, 8043-8051.
[Green 1975] Green, T.R.; Dennis, D.T.; West, C.A. Compartmentation of isopentenyl pyrophosphate isomerase and prenyl transferase in developing castor bean endosperm (1975), Biochem. Biophys. Res. Commun., 64, 976-982.
[Holloway 1972] Holloway, P.W. Isopentenylpyrophosphate isomerase (1972), The Enzymes, 3rd Ed. (Boyer, P. D. , ed. ), 6, 565-572.
[Banthorpe 1977] Banthorpe, D.V.; Doonan, S.; Gutowski, J.A. Isopentenyl pyrophosphate isomerase from pig liver (1977), Arch. Biochem. Biophys., 184, 381-390.
[Sagami 1983] Sagami, H.; Ogura, K. Multiple forms of isopentenyl pyrophosphate isomerase of avian liver (1983), J. Biochem., 94, 975-979.
[Spurgeon 1984] Spurgeon, S.L.; Sathymoorthy, N.; Porter, J.W. Isopentenyl pyrophosphate isomerase and prenyltransferase from tomato fruit plastids (1984), Arch. Biochem. Biophys., 230, 446-454.
[Satterwhite 1985] Satterwhite, D.M. Isopentenyldiphosphate DELTA-isomerase (1985), Methods Enzymol., 110, 92-99.
[Jones 1985] Jones, B.L.; Porter, J.W. Enzymatic synthesis of phytoene (1985), Methods Enzymol., 110, 209-220.
[Koyama 1985] Koyama, T.; Matsubara, M.; Ogura, K. Isoprenoid enzyme systems of silkworm. I. Partial purification of isopentenyl pyrophosphate isomerase, farnesyl pyrophosphate synthetase, and geranylgeranyl pyrophosphate synthetase (1985), J. Biochem., 98, 449-456.
[Muehlbacher 1985] Muehlbacher, M.; Poulter, C.D. Isopentenyl diphosphate:dimethylallyl diphosphate isomerase. Irreversible inhibition of the enzyme by active-site directed covalent attachment (1985), J. Am. Chem. Soc., 107, 8307-8308.
[Bruenger 1986] Bruenger, E.; Chayet, L.; Rilling, H.C. Isopentenyl pyrophosphate isomerase:dimetylallyl pyrophosphate isomerase: isolation from Claviceps sp. SD 58 and Comparison to the mammalian enzyme (1986), Arch. Biochem. Biophys., 248, 620-625.
[Dogbo 1987] Dogbo, O.; Camara, B. Purification of isopentenyl pyrophosphate isomerase and geranylgeranyl pyrophosphate synthase from Capsicum chromoplasts by affinity chromatography (1987), Biochim. Biophys. Acta, 920, 140-148.
[Lutzow 1988] Lutzow, M.; Beyer, P. The isopentenyl-diphosphate DELTA-isomerase and its relation to the phytoene synthase complex in daffodil chromoplasts (1988), Biochim. Biophys. Acta, 959, 118-126.
[Hahn 1996] Hahn, F.M.; Xuan, J.W.; Chambers, A.F.; Poulter, C.D. Human isopentenyl diphosphate:dimethylallyl diphosphate isomerase: overproduction, purification, and characterization (1996), Arch. Biochem. Biophys., 332, 30-34.
[Hahn 1995] Hahn, F.M.; Poulter, C.D. Isolation of Schizosaccharomyces pombe isopentenyl diphosphate isomerase cDNA clones by complementation and synthesis of the enzyme in Escherichia coli (1995), J. Biol. Chem., 270, 11298-11303.
[Ramos-Valdivia 1997] Ramos-Valdivia, A.C.; van der Heijden, R.; Verpoorte, R.; Camara, B. Purification and characterization of two isoforms of isopentenyl-diphosphate isomerase from elicitor-treated Cinchona robusta cells (1997), Eur. J. Biochem., 249, 161-170.
[Lanznaster 1991] Lanznaster, N.; Croteau, R. Dye-ligand immobilized metal ion interaction chromatography for the purification of enzymes of prenyl pyrophosphate metabolism (1991), Protein Expr. Purif., 2, 69-74.
[Anderson 1989] Anderson, M.S.; Muehlbacher, M.; Street, I.P.; Proffitt, J.; Poulter, C.D. Isopentenyl diphosphate:dimethylallyl diphosphate isomerase. An improved purification of the enzyme and isolation of the gene from Saccharomyces cerevisiae (1989), J. Biol. Chem., 264, 19169-19175.
[Wanders 1996] Wanders, R.J.A.; Romeijn, G.J. Cholesterol biosynthesis in Zellweger syndrome: normal activity of mevalonate kinase, mevalonate-5'-pyrophosphate decarboxylase and IPP-isomerase in patients' fibroblasts but deficient mevalonate kinase activity in liver (1996), J. Inherit. Metab. Dis., 19, 193-196.
[Oudjama 2001] Oudjama, Y.; Durbecq, V.; Sainz, G.; Clantin, B.; Tricot, C.; Stalon, V.; Villeret, V.; Droogmans, L. Preliminary structural studies of Escherichia coli isopentenyl diphosphate isomerase (2001), Acta Crystallogr. Sect. D, 57, 287-288.
[Durbecq 2001] Durbecq, V.; Sainz, G.; Oudjama, Y.; Clantin, B.; Bompard-Gilles, C.; Tricot, C.; Caillet, J.; Stalon, V.; Droogmans, L.; Villeret, V. Crystal structure of isopentenyl diphosphate:dimethylallyl diphosphate isomerase (2001), EMBO J., 20, 1530-1537.
[Yamashita 2004] Yamashita, S.; Hemmi, H.; Ikeda, Y.; Nakayama, T.; Nishino, T. Type 2 isopentenyl diphosphate isomerase from a thermoacidophilic archaeon Sulfolobus shibatae (2004), Eur. J. Biochem., 271, 1087-1093.
[Wouters 2003a] Wouters, J.; Oudjama, Y.; Ghosh, S.; Stalon, V.; Droogmans, L.; Oldfield, E. Structure and mechanism of action of isopentenylpyrophosphate-dimethylallylpyrophosphate isomerase (2003), J. Am. Chem. Soc., 125, 3198-3199.
[Barkley 2004a] Barkley, S.J.; Cornish, R.M.; Poulter, C.D. Identification of an archaeal type II isopentenyl diphosphate isomerase in Methanothermobacter thermautotrophicus (2004), J. Bacteriol., 186, 1811-1817.
[Steinbacher 2003] Steinbacher, S.; Kaiser, J.; Gerhardt, S.; Eisenreich, W.; Huber, R.; Bacher, A.; Rohdich, F. Crystal structure of the type II isopentenyl diphosphate:dimethylallyl diphosphate isomerase from Bacillus subtilis (2003), J. Mol. Biol., 329, 973-982.
[Siddiqui 2005] Siddiqui, M.A.; Yamanaka, A.; Hirooka, K.; Bamaba, T.; Kobayashi, A.; Imanaka, T.; Fukusaki, E.i.; Fujiwara, S. Enzymatic and structural characterization of type II isopentenyl diphosphate isomerase from hyperthermophilic archaeon Thermococcus kodakaraensis (2005), Biochem. Biophys. Res. Commun., 331, 1127-1136.
[Takagi 2004] Takagi, M.; Kaneda, K.; Shimizu, T.; Hayakawa, Y.; Seto, H.; Kuzuyama, T. Bacillus subtilis ypgA gene is fni, a nonessential gene encoding type 2 isopentenyl diphosphate isomerase (2004), Biosci. Biotechnol. Biochem., 68, 132-137.
[Laupitz 2004] Laupitz, R.; Hecht, S.; Amslinger, S.; Zepeck, F.; Kaiser, J.; Richter, G.; Schramek, N.; Steinbacher, S.; Huber, R.; Arigoni, D.; Bacher, A.; Eisenreich, W.; Rohdich, F. Biochemical characterization of Bacillus subtilis type II isopentenyl diphosphate isomerase, and phylogenetic distribution of isoprenoid biosynthesis pathways (2004), Eur. J. Biochem., 271, 2658-2669.
[Barkley 2004b] Barkley, S.J.; Desai, S.B.; Poulter, C.D. Type II isopentenyl diphosphate isomerase from Synechocystis sp. strain PCC 6803 (2004), J. Bacteriol., 186, 8156-8158.
[Hoshino 2006] Hoshino, T.; Tamegai, H.; Kakinuma, K.; Eguchi, T. Inhibition of type 2 isopentenyl diphosphate isomerase from Methanocaldococcus jannaschii by a mechanism-based inhibitor of type 1 isopentenyl diphosphate isomerase (2006), Bioorg. Med. Chem., 14, 6555-6559.
[de Ruyck 2006] de Ruyck, J.; Durisotti, V.; Oudjama, Y.; Wouters, J. Structural role for Tyr-104 in Escherichia coli isopentenyl-diphosphate isomerase: site-directed mutagenesis, enzymology, and protein crystallography (2006), J. Biol. Chem., 281, 17864-17869.
[Clizbe 2007] Clizbe, D.B.; Owens, M.L.; Masuda, K.R.; Shackelford, J.E.; Krisans, S.K. IDI2, a second isopentenyl diphosphate isomerase in mammals (2007), J. Biol. Chem., 282, 6668-6676.
[Liao 2008] Liao, Z.; Chen, M.; Yang, Y.; Yang, C.; Fu, Y.; Zhang, Q.; Wang, Q. A new isopentenyl diphosphate isomerase gene from sweet potato: cloning, characterization and color complementation (2008), Biologia, 63, 221-226.
[Wang 2009] Wang, Y.; Qiu, C.; Zhang, F.; Guo, B.; Miao, Z.; Sun, X.; Tang, K. Molecular cloning, expression profiling and functional analyses of a cDNA encoding isopentenyl diphosphate isomerase from Gossypium barbadense (2009), Biosci. Rep., 29, 111-119.
[Pan 2008] Pan, X.; Chen, M.; Liu, Y.; Wang, Q.; Zeng, L.; Li, L.; Liao, Z. A new isopentenyl diphosphate isomerase gene from Camptotheca acuminata: cloning, characterization and functional expression in Escherichia coli (2008), DNA Seq., 19, 98-105.
[Phillips 2008] Phillips, M.A.; DAuria, J.C.; Gershenzon, J.; Pichersky, E. The Arabidopsis thaliana type I isopentenyl diphosphate isomerases are targeted to multiple subcellular compartments and have overlapping functions in isoprenoid biosynthesis (2008), Plant Cell, 20, 677-696.
[Okada 2008] Okada, K.; Kasahara, H.; Yamaguchi, S.; Kawaide, H.; Kamiya, Y.; Nojiri, H.; Yamane, H. Genetic evidence for the role of isopentenyl diphosphate isomerases in the mevalonate pathway and plant development in Arabidopsis (2008), Plant Cell Physiol., 49, 604-616.
[Dutoit 2008] Dutoit, R.; de Ruyck, J.; Durisotti, V.; Legrain, C.; Jacobs, E.; Wouters, J. Overexpression, physicochemical characterization, and modeling of a hyperthermophilic Pyrococcus furiosus type 2 IPP isomerase (2008), Proteins Struct. Funct. Bioinform., 71, 1699-1707.
[Unno 2009] Unno, H.; Yamashita, S.; Ikeda, Y.; Sekiguchi, S.Y.; Yoshida, N.; Yoshimura, T.; Kusunoki, M.; Nakayama, T.; Nishino, T.; Hemmi, H. New role of flavin as a general acid-base catalyst with no redox function in type 2 isopentenyl-diphosphate isomerase (2009), J. Biol. Chem., 284, 9160-9167.
[Sun 2010] Sun, J.; Zhang, Y.; Liu, H.; Zou, Z.; Zhang, C.; Zhang, X.; Li, H.; Ye, Z. A novel cytoplasmic isopentenyl diphosphate isomerase gene from tomato (Solanum lycopersicum): Cloning, expression, and color complementation (2010), Plant Mol. Biol. Rep., 28, 473-480.
[Hoshino 2011] Hoshino, T.; Nango, E.; Baba, S.; Eguchi, T.; Kumasaka, T. Crystallization and preliminary X-ray analysis of isopentenyl diphosphate isomerase from Methanocaldococcus jannaschii (2011), Acta Crystallogr. Sect. F, 67, 101-103.
[Thibodeaux 2010] Thibodeaux, C.J.; Chang, W.C.; Liu, H.W. Linear free energy relationships demonstrate a catalytic role for the flavin mononucleotide coenzyme of the type II isopentenyl diphosphate:dimethylallyl diphosphate isomerase (2010), J. Am. Chem. Soc., 132, 9994-9996.
[Nakatani 2012] Nakatani, H.; Goda, S.; Unno, H.; Nagai, T.; Yoshimura, T.; Hemmi, H. Substrate-induced change in the quaternary structure of type 2 isopentenyl diphosphate isomerase from Sulfolobus shibatae (2012), J. Bacteriol., 194, 3216-3224.
[Zhou 2013] Zhou, C.; Li, Z.; Wiberley-Bradford, A.E.; Weise, S.E.; Sharkey, T.D. Isopentenyl diphosphate and dimethylallyl diphosphate/isopentenyl diphosphate ratio measured with recombinant isopentenyl diphosphate isomerase and isoprene synthase (2013), Anal. Biochem., 440, 130-136.
[Berthelot 2012] Berthelot, K.; Estevez, Y.; Deffieux, A.; Peruch, F. Isopentenyl diphosphate isomerase: A checkpoint to isoprenoid biosynthesis (2012), Biochimie, 94, 1621-1634.
[Sen 2012] Sen, S.E.; Tomasello, A.; Grasso, M.; Denton, R.; Macor, J.; Beliveau, C.; Cusson, M.; Crowell, D.N. Cloning, expression and characterization of lepidopteran isopentenyl diphosphate isomerase (2012), Insect Biochem. Mol. Biol., 42, 739-750.
[Diaz 2012] Diaz, M.E.; Mayoral, J.G.; Priestap, H.; Nouzova, M.; Rivera-Perez, C.; Noriega, F.G. Characterization of an isopentenyl diphosphate isomerase involved in the juvenile hormone pathway in Aedes aegypti (2012), Insect Biochem. Mol. Biol., 42, 751-757.
[Guirimand 2012] Guirimand, G.; Guihur, A.; Phillips, M.A.; Oudin, A.; Glevarec, G.; Melin, C.; Papon, N.; Clastre, M.; St-Pierre, B.; Rodriguez-Concepcion, M.; Burlat, V.; Courdavault, V. A single gene encodes isopentenyl diphosphate isomerase isoforms targeted to plastids, mitochondria and peroxisomes in Catharanthus roseus (2012), Plant Mol. Biol., 79, 443-459.
[Nagai 2011] Nagai, T.; Unno, H.; Janczak, M.W.; Yoshimura, T.; Poulter, C.D.; Hemmi, H. Covalent modification of reduced flavin mononucleotide in type-2 isopentenyl diphosphate isomerase by active-site-directed inhibitors (2011), Proc. Natl. Acad. Sci. USA, 108, 20461-20466.
[Neti 2016] Neti, S.S.; Eckert, D.M.; Poulter, C.D. Construction of functional monomeric type 2 isopentenyl diphosphate dimethylallyl diphosphate isomerase (2016), Biochemistry, 55, 4229-4238 .
[de Ruyck 2014] de Ruyck, J.; Janczak, M.W.; Neti, S.S.; Rothman, S.C.; Schubert, H.L.; Cornish, R.M.; Matagne, A.; Wouters, J.; Poulter, C.D. Determination of kinetics and the crystal structure of a novel type 2 isopentenyl diphosphate dimethylallyl diphosphate isomerase from Streptococcus pneumoniae (2014), ChemBioChem, 15, 1452-1458 .
[Wei 2014] Wei, L.; Yin, L.; Hu, X.; Xu, Y.; Chen, F. A novel chloroplastic isopentenyl diphosphate isomerase gene from Jatropha curcas Cloning, characterization and subcellular localization (2014), Electron. J. Biotechnol., 17, 296-303 .
[Li 2016] Li, Z.; Ji, J.; Wang, G.; Josine, T.; Wu, J.; Diao, J.; Wu, W.; Guan, C. Cloning and heterologous expression of isopentenyl diphosphate isomerase gene from Lycium chinense (2016), J. Plant Biochem. Biotechnol., 25, 40-48 .
[Chen 2018] Chen, H.; Li, M.; Liu, C.; Zhang, H.; Xian, M.; Liu, H. Enhancement of the catalytic activity of isopentenyl diphosphate isomerase (IDI) from Saccharomyces cerevisiae through random and site-directed mutagenesis (2018), Microb. Cell Fact., 17, 65 .
[Zhang 2015] Zhang, X.; Guan, H.; Dai, Z.; Guo, J.; Shen, Y.; Cui, G.; Gao, W.; Huang, L. Functional analysis of the isopentenyl diphosphate isomerase of Salvia miltiorrhiza via color complementation and RNA interference (2015), Molecules, 20, 20206-20218 .
[Pankratov 2016] Pankratov, I.; McQuinn, R.; Schwartz, J.; Bar, E.; Fei, Z.; Lewinsohn, E.; Zamir, D.; Giovannoni, J.J.; Hirschberg, J. Fruit carotenoid-deficient mutants in tomato reveal a function of the plastidial isopentenyl diphosphate isomerase (IDI1) in carotenoid biosynthesis (2016), Plant J., 88, 82-94 .
[Ma 2017] Ma, D.; Li, G.; Alejos-Gonzalez, F.; Zhu, Y.; Xue, Z.; Wang, A.; Zhang, H.; Li, X.; Ye, H.; Wang, H.; Liu, B.; Xie, D.Y. Overexpression of a type-I isopentenyl pyrophosphate isomerase of Artemisia annua in the cytosol leads to high arteannuin B production and artemisinin increase (2017), Plant J., 91, 466-479 .